Centromere protein R (gene ITGB3BP, UniProt Q13352, HMDBP01805, locus 1p31.3); also called Beta-3-endonexin, CENP-R, Integrin beta-3-binding protein, Nuclear receptor-interacting factor 3

Organism: Homo sapiens
Type: enzyme
Location: Isoform 4:Cytoplasm
General function: Involved in protein C-terminus binding
Specific function: Transcription coregulator that can have both coactivator and corepressor functions. Isoform 1, but not other isoforms, is involved in the coactivation of nuclear receptors for retinoid X (RXRs) and thyroid hormone (TRs) in a ligand-dependent fashion. In contrast, it does not coactivate nuclear receptors for retinoic acid, vitamin D, progesterone receptor, nor glucocorticoid. Acts as a coactivator for estrogen receptor alpha. Acts as a transcriptional corepressor via its interaction with the NFKB1 NF- kappa-B subunit, possibly by interfering with the transactivation domain of NFKB1. Induces apoptosis in breast cancer cells, but not in other cancer cells, via a caspase-2 mediated pathway that involves mitochondrial membrane permeabilization but does not require other caspases. May also act as an inhibitor of cyclin A- associated kinase. Also acts a component of the CENPA-CAD (nucleosome distal) complex, a complex recruited to centromeres which is involved in assembly of kinetochore proteins, mitotic progression and chromosome segregation. May be involved in incorporation of newly synthesized CENPA into centromeres via its interaction with the CENPA-NAC complex
Domains: NRIF3 (PF06729)

Associated metabolites:
Progesterone

References:
PMID 14702039, PMID 15489334, PMID 16710414, PMID 18669648, PMID 18691976, PMID 7593198, PMID 10490654, PMID 11864709, PMID 9182673, PMID 10673397, PMID 11713274, PMID 12244126, PMID 15082778, PMID 15254226, PMID 16622420, PMID 16622419